Caption: Proposed metabolic pathway of AAI and AAII which leads to their activation. AAI and AAII are reduced by NAD(P)H: quinone oxidoreductase 1 (NQO1), and cytochrome P450 1A1/1A2 (CYP1A1/2) into N-hydroxyaristolactams, which can further bind to DNA to form AA-DNA adducts, including7-(deoxyadenosin-N6-yl) aristolactam I and II (dA-AAI and dA-AAII), and 7-(deoxyguanosin-N2-yl) aristolactam I and II (dG-AAI and d G-AAII). N-hydroxyaristolactams can also react with sulfotransferases (SULTs) to form N-sulfoxyaristolactam, which can be transformed into aristolactam nitrenium ions? (There is still a matter of debate on the conversion of N-sulfoxyaristolactam into aristolactam nitrenium ions, hence the question mark in .) These DNA adducts lead to tumor suppressor Tp53 gene mutations.
Paper: Aristolochic Acid-Induced Nephrotoxicity: Molecular Mechanisms and Potential Protective Approaches. Etienne Empweb Anger, et al. Int J Mol Sci. 2020 Feb;21(3):1157. PMC7043226, F2
Pathway figure: Proposed metabolic pathway of AAI and AAII which leads to their activation
